Organism: Homo sapiens

Regulation collected from pathway and interaction resources:
1. Signalling regulators without a cited paper, each activates [this gene product]: CSNK2A1 [PhosphoNetworks, Wang]
2. AR (Androgen receptor) regulates transcription of [this gene product] [HTRIdb; PMID 20610535]

Intercellular roles and location: intracellular

Target: ZCRB1
Identifier: Q8TBF4
Protein name: Zinc finger CCHC-type and RNA-binding motif-containing protein 1